Curated chemical-gene interactions, Comparative Toxicogenomics Database
Organism: Mus musculus

Interactions in context:
- the compound inhibits the reaction [Lipopolysaccharides results in increased degradation of APPL1 protein] (PMID 25780039)
- the compound inhibits the reaction [lipopolysaccharide, Escherichia coli O111 B4 results in increased secretion of CCL1 protein] (PMID 22341560)
- the compound inhibits the reaction [lipopolysaccharide, Escherichia coli O111 B4 results in increased secretion of CCL2 protein] (PMID 22341560)
- the compound inhibits the reaction [lipopolysaccharide, Escherichia coli O111 B4 results in increased secretion of CCL25 protein] (PMID 22341560)
- the compound inhibits the reaction [lipopolysaccharide, Escherichia coli O111 B4 results in increased secretion of CCL5 protein] (PMID 22341560)
- the compound inhibits the reaction [lipopolysaccharide, Escherichia coli O111 B4 results in increased secretion of CXCL12 protein] (PMID 22341560)
- the compound inhibits the reaction [lipopolysaccharide, Escherichia coli O111 B4 results in increased secretion of FASL protein] (PMID 22341560)
- the compound promotes the reaction [lipopolysaccharide, Escherichia coli O111 B4 results in increased secretion of IL12B protein] (PMID 22341560)
- the compound inhibits the reaction [lipopolysaccharide, Escherichia coli O111 B4 results in increased secretion of IL17A protein] (PMID 22341560)
- the compound inhibits the reaction [lipopolysaccharide, Escherichia coli O111 B4 results in increased secretion of IL1A protein] (PMID 22341560)
- the compound inhibits the reaction [lipopolysaccharide, Escherichia coli O111 B4 results in increased secretion of IL1B protein] (PMID 22341560)
- the compound inhibits the reaction [lipopolysaccharide, Escherichia coli O111 B4 results in increased secretion of IL2 protein] (PMID 22341560)
- the compound inhibits the reaction [lipopolysaccharide, Escherichia coli O111 B4 results in increased secretion of IL3 protein] (PMID 22341560)
- the compound inhibits the reaction [lipopolysaccharide, Escherichia coli O111 B4 results in increased secretion of IL4 protein] (PMID 22341560)
- the compound inhibits the reaction [lipopolysaccharide, Escherichia coli O111 B4 results in increased secretion of IL6 protein] (PMID 22341560)
- the compound inhibits the reaction [lipopolysaccharide, Escherichia coli O111 B4 results in increased degradation of IRF3 protein] (PMID 22341560)
- the compound inhibits the reaction [lipopolysaccharide, Escherichia coli O111 B4 results in increased phosphorylation of MAPK1 protein] (PMID 22341560)
- the compound inhibits the reaction [lipopolysaccharide, Escherichia coli O111 B4 results in increased phosphorylation of MAPK3 protein] (PMID 22341560)
- the compound inhibits the reaction [lipopolysaccharide, Escherichia coli O111 B4 results in increased phosphorylation of MAPK8 protein] (PMID 22341560)
- the compound inhibits the reaction [lipopolysaccharide, Escherichia coli O111 B4 results in increased activity of NFKB1 protein] (PMID 22341560)
- the compound inhibits the reaction [Lipopolysaccharides results in increased phosphorylation of TBK1 protein] (PMID 25780039)
- the compound inhibits the reaction [lipopolysaccharide, Escherichia coli O111 B4 results in increased expression of TICAM2 mRNA] (PMID 22341560)
- the compound inhibits the reaction [lipopolysaccharide, Escherichia coli O111 B4 results in increased secretion of TIMP1 protein] (PMID 22341560)
- the compound inhibits the reaction [lipopolysaccharide, Escherichia coli O111 B4 results in increased secretion of TIMP4 protein] (PMID 22341560)
- the compound inhibits the reaction [lipopolysaccharide, Escherichia coli O111 B4 affects the localization of TLR4 protein] (PMID 22341560)
- the compound inhibits the reaction [lipopolysaccharide, Escherichia coli O111 B4 results in increased secretion of TNFRSF1A protein] (PMID 22341560)

Effects on cell and tissue processes:
- the compound results in decreased activation of GTPase activity, in Neural Stem Cells, Cell Line, Tumor (PMID 27513693)
- the compound inhibits the reaction [3-(2-hydroxy-4-(1,1-dimethylheptyl)phenyl)-4-(3-hydroxypropyl)cyclohexanol results in increased dynamin family protein polymerization involved in membrane fission], in Neural Stem Cells, Cell Line, Tumor (PMID 27513693)
- the compound inhibits the reaction [[3-(2-hydroxy-4-(1,1-dimethylheptyl)phenyl)-4-(3-hydroxypropyl)cyclohexanol results in increased dynamin family protein polymerization involved in membrane fission] which results in increased positive regulation of G protein-coupled receptor internalization], in Neural Stem Cells, Cell Line, Tumor (PMID 27513693)
- the compound inhibits the reaction [[[3-(2-hydroxy-4-(1,1-dimethylheptyl)phenyl)-4-(3-hydroxypropyl)cyclohexanol results in increased dynamin family protein polymerization involved in membrane fission] which results in increased positive regulation of G protein-coupled receptor internalization] which affects the localization of CNR1 protein], in Neural Stem Cells, Cell Line, Tumor (PMID 27513693)
- the compound inhibits the reaction [(3R)-((2,3-dihydro-5-methyl-3-((4-morpholinyl)methyl)pyrrolo-(1,2,3-de)-1,4-benzoxazin-6-yl)(1-naphthalenyl))methanone results in increased dynamin family protein polymerization involved in membrane fission], in Neural Stem Cells, Cell Line, Tumor (PMID 27513693)
- the compound inhibits the reaction [[(3R)-((2,3-dihydro-5-methyl-3-((4-morpholinyl)methyl)pyrrolo-(1,2,3-de)-1,4-benzoxazin-6-yl)(1-naphthalenyl))methanone results in increased dynamin family protein polymerization involved in membrane fission] which results in increased positive regulation of G protein-coupled receptor internalization], in Neural Stem Cells, Cell Line, Tumor (PMID 27513693)
- the compound inhibits the reaction [[[(3R)-((2,3-dihydro-5-methyl-3-((4-morpholinyl)methyl)pyrrolo-(1,2,3-de)-1,4-benzoxazin-6-yl)(1-naphthalenyl))methanone results in increased dynamin family protein polymerization involved in membrane fission] which results in increased positive regulation of G protein-coupled receptor internalization] which affects the localization of CNR1 protein], in Neural Stem Cells, Cell Line, Tumor (PMID 27513693)
- the compound inhibits the reaction [lipopolysaccharide, Escherichia coli O111 B4 results in increased endocytosis], in RAW 264.7 Cells (PMID 22341560)
- the compound inhibits the reaction [[lipopolysaccharide, Escherichia coli O111 B4 results in increased endocytosis] which results in increased receptor internalization], in RAW 264.7 Cells (PMID 22341560)
- the compound inhibits the reaction [[[lipopolysaccharide, Escherichia coli O111 B4 results in increased endocytosis] which results in increased receptor internalization] which affects the localization of TLR4 protein], in RAW 264.7 Cells (PMID 22341560)
- the compound inhibits the reaction [lipopolysaccharide, Escherichia coli O111 B4 results in increased receptor internalization], in RAW 264.7 Cells (PMID 22341560)
- the compound inhibits the reaction [[lipopolysaccharide, Escherichia coli O111 B4 results in increased receptor internalization] which affects the localization of TLR4 protein], in RAW 264.7 Cells (PMID 22341560)

Compound: N'-(3,4-dihydroxybenzylidene)-3-hydroxy-2-naphthahydrazide (MeSH C511794)
